Automatic matches of the figure's words to Homo sapiens gene names (unchecked): TGFB1, TGFB3, TGFB2

Caption: The contribution of B cells to the development of chronic GVHD has been recently underscored in several experimental systems. One pathway emphasizes interactions between donor-derived T cells and B cells in secondary lymphoid tissues, including the spleen peripheral lymph nodes. The generation of allo-/auto-reactive B cells and the dysregulated production of allo-/auto-antibodies initiates a cascade of events that involves activation of monocytes and macrophages along with endothelial and epithelial injury. The release of soluble factors including TGFβ and fibroblast stimulation characteristic of aberrant tissue repair results in collagen and matrix production and deposition culminating in target organ fibrosis and dysfunction.
Paper: The Biology of Chronic Graft-versus-Host Disease. Kenneth R. Cooke, et al. Biol Blood Marrow Transplant. 2017 Feb;23(2):211-234. PMC6020045, Figure 5
Pathway figure: The Biology of Chronic Graft-versus-Host Disease
